NEURL1 (neuralized homolog (Drosophila))
Signalling relations curated in SPIKE. Organism: Homo sapiens.

- Interacts with: ZMYND10 (Y2H) [PMID 19690564]